GPI1, Gpi1p (Saccharomyces cerevisiae S288c)
============================================

Lipid-related gene in the LIPID MAPS Proteome Database (LMP007412). Gene ID 853130. UniProt P53306.

Synonyms: -
EC Number: 2.4.1.198;
Catalytic Activity: UDP-N-acetyl-D-glucosamine + 1-phosphatidyl- 1D-myo-inositol = UDP + 6-(N-acetyl-alpha-D-glucosaminyl)-1- phosphatidyl-1D-myo-inositol.
Function: Part of the complex catalyzing the transfer of N- acetylglucosamine from UDP-N-acetylglucosamine to phosphatidylinositol, the first step of GPI biosynthesis.
Pathway: Glycolipid biosynthesis; glycosylphosphatidylinositol- anchor biosynthesis.
Similarity: Belongs to the PIGQ family
Similarity: Belongs to the PIGQ family. {ECO:0000305}.
Subcellular Location: Membrane {ECO:0000305}; Multi-pass membrane protein {ECO:0000305}.
Subcellular Location: Membrane ; Multi-pass membrane protein .
Subunit: Component of a complex with GPI1, GPI2, GPI3, GPI15 and ERI1
Subunit: Component of a complex with GPI1, GPI2, GPI3, GPI15 and ERI1. {ECO:0000305}.
KEGG pathways: Glycosylphosphatidylinositol(GPI)-anchor biosynthesis; Metabolic pathways
GO function: phosphatidylinositol N-acetylglucosaminyltransferase activity (IEA)
GO process: GPI anchor biosynthetic process (IDA)
GO component: glycosylphosphatidylinositol-N-acetylglucosaminyltransferase (GPI-GnT) complex (IGI); integral component of membrane (ISM)
Domains: N-acetylglucosaminyl transferase component